MED11 (SGD:S000004718)
GO-CAM causal activity model. Organism: Saccharomyces cerevisiae S288C.

Annotated activities:
- MED11 has TFIIH-class transcription factor complex binding [PMID 18691966]
- MED11 acts in negative regulation of transcription by RNA polymerase II [PMID 9891034]
- MED11 acts in positive regulation of transcription by RNA polymerase II [PMID 9891034]
- MED11 acts in RNA polymerase II preinitiation complex assembly [PMID 18691966]
- MED11 has transcription coactivator activity [PMID 18691966]
Other statements:
- MED11 (part of core mediator complex) [PMID 9891034]